Pathway: 1,4-dihydroxy-2-naphthoate biosynthesis
Organism: Aeromonas salmonicida (strain A449)

Class: Quinol/quinone metabolism

Sub-pathway: 1,4-dihydroxy-2-naphthoate from chorismate
Step 2 of 7: 2-succinyl-5-enolpyruvyl-6-hydroxy-3-cyclohexene-1-carboxylate synthase, gene menD (ASA_3737), UniProt A4SS26, EC 2.2.1.9
  isochorismate + 2-oxoglutarate + H(+) = 5-enolpyruvoyl-6-hydroxy-2-succinyl-cyclohex-3-ene-1-carboxylate + CO2 [RHEA:25593]
  Cofactors: Mg(2+), Mn(2+), thiamine diphosphate
  Function: Catalyzes the thiamine diphosphate-dependent decarboxylation of 2-oxoglutarate and the subsequent addition of the resulting succinic semialdehyde-thiamine pyrophosphate anion to isochorismate to yield 2-succinyl-5-enolpyruvyl-6-hydroxy-3-cyclohexene-1-carboxylate (SEPHCHC).
  Evidence for the pathway: by sequence model
